The biosynthetic pathway of TF1
Synthesis of Theaflavins and Their Functions. Masumi Takemoto, et al. Molecules. 2018 Apr;23(4):918. PMC6017393, F3
